Regulon: IlvY regulon
Species: Shewanella sp MR-7
Database: RegPrecise 3
Biological process: Branched-chain amino acid biosynthesis
Effector: Acetohydroxybutyrate; 2-Acetolactate
Regulator family: LysR
Regulator locus tag: Shewmr7_3666
Regulog: IlvY - Shewanellaceae
Regulator type: Transcription factor
Regulation mode: activator (repressor)
Size: 2 genes in 2 operons
Method: comparative genomics reconstruction; positions are relative to the first gene's start codon

Regulated operons:
- ilvC. Sites: ATTGCATAAAACGCAAT at -147 (score 5.2); ATATCATTTTAAGCAAC at -116 (score 4.8). Genes: ilvC (Shewmr7_3665): Ketol-acid reductoisomerase (EC 1.1.1.86).
- ilvY. Sites: GTTGCTTAAAATGATAT at -97 (score 4.8); ATTGCGTTTTATGCAAT at -66 (score 5.2). Genes: ilvY (Shewmr7_3666): HTH-type transcriptional regulator IlvY.
